# Fur regulon

Organism: Caulobacter crescentus CB15
Source: CollecTF

Activated targets (3):
- CC_1956: site GTTGCGAACGTTTCTCAAT at NC_002696.2:2151565-2151583, Beta-gal reporter assay, EMSA, PSSM site search, Site directed mutagenesis, PMID 19520766
- CC_3529: site ATTGCGAACGTTTCTCAAC at NC_002696.2:3777746-3777764, Beta-gal reporter assay, DNAse footprinting, EMSA, PSSM site search, Site directed mutagenesis, PMID 19520766
- CC_3667: site AATGAGAACAGCTCTCAAC at NC_002696.2:3924211-3924229, Beta-gal reporter assay, EMSA, PSSM site search, PMID 19520766

Repressed targets (5):
- CC_2194: site ATTGCGATTGATTCTGAGA at NC_002696.2:2400674-2400692, Beta-gal reporter assay, DNAse footprinting, EMSA, PSSM site search, PMID 19520766; site GTTGCGAGCCATTCGCATG at NC_002696.2:2400749-2400767, Beta-gal reporter assay, DNAse footprinting, EMSA, PSSM site search, PMID 19520766
- CC_0139: site ATTGCGAGTGACACTCAGA at NC_002696.2:148680-148698, Beta-gal reporter assay, EMSA, PSSM site search, PMID 19520766
- CC_2928: site ATTGCGACGCACTCGCAAT at NC_002696.2:3153120-3153138, Beta-gal reporter assay, EMSA, PSSM site search, PMID 19520766
Operon CC_0711 to CC_0712
  - CC_0711: site ACTGATAATCGTTCGCAAT at NC_002696.2:778988-779006, Beta-gal reporter assay, EMSA, PSSM site search, PMID 19520766
  - CC_0712

Regulator gene: A0A0H3C2M1
